Reaction: H2O + N-Acetyl-Gly-Lys methyl ester <-> Methanol + N-Acetyl-Gly-Lys (SABIO-RK)

Homo sapiens: mannan-binding lectin-associated serine protease-2 (EC 3.4.21.104), MASP2 (O00187). Source: Substrate specificities of recombinant mannan-binding lectin-associated serine proteases-1 and -2 (PMID 11527969).
  - N-Acetyl-Gly-Lys methyl ester + H2O => N-Acetyl-Gly-Lys + Methanol; tissue plasma; rate law Michaelis-Menten; recombinant; pH 7.5, 30 °C; kcat 133 ± 12 s^-1, Km(N-Acetyl-Gly-Lys methyl ester) 0.0067 ± 0.0006 M, kcat/Km(N-Acetyl-Gly-Lys methyl ester) 1.98e+04 M^-1 s^-1, concentration(N-Acetyl-Gly-Lys methyl ester) 0.0001 to 0.003 M
Homo sapiens: complement subcomponent C_overbar_1r_ (EC 3.4.21.41), C1R (P00736). Source: Substrate specificities of recombinant mannan-binding lectin-associated serine proteases-1 and -2 (PMID 11527969).
  - N-Acetyl-Gly-Lys methyl ester + H2O => Methanol + N-Acetyl-Gly-Lys; tissue plasma; rate law Michaelis-Menten; recombinant; pH 7.5, 30 °C; Km(N-Acetyl-Gly-Lys methyl ester) 0.0016 ± 0.0002 M, kcat 8.5 ± 0.8 s^-1, concentration(N-Acetyl-Gly-Lys methyl ester) 0.0001 to 0.003 M, kcat/Km(N-Acetyl-Gly-Lys methyl ester) 5300 M^-1 s^-1
Homo sapiens: complement subcomponent C_overbar_1s_ (EC 3.4.21.42), C1S (P09871). Source: Substrate specificities of recombinant mannan-binding lectin-associated serine proteases-1 and -2 (PMID 11527969).
  - N-Acetyl-Gly-Lys methyl ester + H2O => N-Acetyl-Gly-Lys + Methanol; tissue plasma; rate law Michaelis-Menten; pH 7.5, 30 °C; kcat 167 ± 15 s^-1, Km(N-Acetyl-Gly-Lys methyl ester) 0.0025 ± 0.0002 M, kcat/Km(N-Acetyl-Gly-Lys methyl ester) 6.68e+04 M^-1 s^-1, concentration(N-Acetyl-Gly-Lys methyl ester) 0.0001 to 0.003 M